Acetylthiocholine
Apricaphanius iberus, Comparative Toxicogenomics Database, MeSH D000122

Interactions in context:
- ACHE protein results in increased metabolism of Acetylthiocholine (PMID 18433895)
- Benzenaminium, 4,4'-(3-oxo-1,5-pentanediyl)bis(N,N-dimethyl-N-2-propenyl-), Dibromide inhibits the reaction [ACHE protein results in increased metabolism of Acetylthiocholine] (PMID 18433895)
- Dichlorvos inhibits the reaction [ACHE protein results in increased metabolism of Acetylthiocholine] (PMID 18433895)
- Physostigmine analog inhibits the reaction [ACHE protein results in increased metabolism of Acetylthiocholine] (PMID 18433895)
